Possible Homo sapiens genes, matched automatically to the figure's text: C1R, C1S, MASP2, MASP1, C3, C2, C5, C6, C9, C7

Caption: Complement activation is initiated by three pathways (green), converging toward activation of C3, which is further amplified in a positive feed-back loop (blue). The terminal complement pathway (purple) is activated upon the formation of C5 convertases that cleave C5. The underlined components attach covalently to target.
Paper: Glomerular basement membrane heparan sulfate in health and disease: a regulator of local complement activation. Dorin-Bogdan Borza. Matrix Biol. ;57-58:299-310. PMC5026315, F1
Pathway figure: Glomerular basement membrane heparan sulfate in health and disease: a regulator of local complement activation
